A drug group

The drug group described above: Tivumecirnon
KEGG drug group DG03307

Members
* D12884  Tivumecirnon (USAN/INN)
* D12885  Tivumecirnon besylate (USAN)
